Reaction: 5-phosphooligonucleotides (MNXM488485) = Double-Stranded-DNAs (MNXM732080)
Not balanced or not checked.
Compounds:
- 5-phosphooligonucleotides (MNXM488485; seedM:cpd22168), C15H21O19P4*4, charge -5, SMILES [*]OP(=O)([O-])O[C@H]1C[C@H]([*])O[C@@H]1COP(=O)([O-])O[C@H]1C[C@H]([*])O[C@@H]1COP(=O)([O-])O[C@H]1C[C@H]([*])O[C@@H]1COP(=O)([O-])[O-]
- Double-Stranded-DNAs (MNXM732080; seedM:cpd26983), C30H42O38P8*10, charge -8, SMILES [*]OP(=O)([O-])OC[C@H]1O[C@@H]([*])C[C@@H]1OP(=O)([O-])OC[C@H]1O[C@@H]([*])C[C@@H]1OP(=O)([O-])OC[C@H]1O[C@@H]([*])C[C@@H]1OP(=O)([O-])O[*].[*]OP(=O)([O-])OC[C@H]1O[C@@H]([*])C[C@@H]1OP(=O)([O-])OC[C@H]1O[C@@H]([*])C[C@@H]1OP(=O)([O-])OC[C@H]1O[C@@H]([*])C[C@@H]1OP(=O)([O-])O[*]

The same reaction in each source database:
- ModelSEED: Double-Stranded-DNAs = 5-phosphooligonucleotides

Names: gene recBC endoenzyme; E. coli exonuclease V; Escherichia coli exonuclease V; RXN0-2605.c; RecBC deoxyribonuclease; exodeoxyribonuclease V; exonuclease V; gene recBC DNase; gene recBCD enzymes
EC numbers: 3.1.11.5 (exodeoxyribonuclease V)
Source identifiers: ModelSEED rxn26019
MetaNetX MNXR177641
